Candidate Homo sapiens genes, from OCR of the figure and alias matching: TRAF6, MAVS, TRAF3, TANK, IRF3

Caption: Model of how EMCV VP2 protein inhibits the RLR/MDA5 signaling pathway. EMCV VP2 protein degrades MDA5, MAVS, TBK1, and IRF3 through proteasomal and lysosomal pathways and inhibits the activation of the IFN-β signaling pathway through interaction with MDA5, MAVS, and TBK1. UPP, ubiquitin proteasome pathway.
Paper: Encephalomyocarditis Virus Abrogates the Interferon Beta Signaling Pathway via Its Structural Protein VP2. Yumei Han, et al. J Virol. 2021 Mar;95(6):e01590-20. PMC8094936, F8
Pathway figure: Encephalomyocarditis Virus Abrogates the Interferon Beta Signaling Pathway via Its Structural Protein VP2
